Ergosterol biosynthesis in Gibberella zeae (strain ATCC MYA-4620 / CBS 123657 / FGSC 9075 / NRRL 31084 / PH-1) (Wheat head blight fungus) (Fusarium graminearum) (part 1 of 2)

Class: Steroid metabolism

Member: Sterol 14-alpha demethylase CYP51A, gene CYP51A, UniProt I1RJR2, EC 1.14.14.154
  a 14alpha-methyl steroid + 3 reduced [NADPH--hemoprotein reductase] + 3 O2 => a Delta(14) steroid + formate + 3 oxidized [NADPH--hemoprotein reductase] + 4 H2O + 4 H(+) [RHEA:54028] PMID:23442154
  a 14alpha-methyl steroid + reduced [NADPH--hemoprotein reductase] + O2 => a 14alpha-hydroxymethyl steroid + oxidized [NADPH--hemoprotein reductase] + H2O + H(+) [RHEA:68060]
  a 14alpha-hydroxymethyl steroid + reduced [NADPH--hemoprotein reductase] + O2 => a 14alpha-formyl steroid + oxidized [NADPH--hemoprotein reductase] + 2 H2O + H(+) [RHEA:68064]
  a 14alpha-formyl steroid + reduced [NADPH--hemoprotein reductase] + O2 => a Delta(14) steroid + formate + oxidized [NADPH--hemoprotein reductase] + H2O + 2 H(+) [RHEA:68068]
  lanosterol + 3 reduced [NADPH--hemoprotein reductase] + 3 O2 => 4,4-dimethyl-5alpha-cholesta-8,14,24-trien-3beta-ol + formate + 3 oxidized [NADPH--hemoprotein reductase] + 4 H2O + 4 H(+) [RHEA:25286]
  lanosterol + reduced [NADPH--hemoprotein reductase] + O2 => 32-hydroxylanosterol + oxidized [NADPH--hemoprotein reductase] + H2O + H(+) [RHEA:75103]
  32-hydroxylanosterol + reduced [NADPH--hemoprotein reductase] + O2 => 32-oxolanosterol + oxidized [NADPH--hemoprotein reductase] + 2 H2O + H(+) [RHEA:75107]
  32-oxolanosterol + reduced [NADPH--hemoprotein reductase] + O2 => 4,4-dimethyl-5alpha-cholesta-8,14,24-trien-3beta-ol + formate + oxidized [NADPH--hemoprotein reductase] + H2O + 2 H(+) [RHEA:75111]
  eburicol + 3 reduced [NADPH--hemoprotein reductase] + 3 O2 => 14-demethyleburicol + formate + 3 oxidized [NADPH--hemoprotein reductase] + 4 H2O + 4 H(+) [RHEA:75439] PMID:23442154
  eburicol + reduced [NADPH--hemoprotein reductase] + O2 => 32-hydroxyeburicol + oxidized [NADPH--hemoprotein reductase] + H2O + H(+) [RHEA:75427]
  32-hydroxyeburicol + reduced [NADPH--hemoprotein reductase] + O2 => 32-oxoeburicol + oxidized [NADPH--hemoprotein reductase] + 2 H2O + H(+) [RHEA:75431]
  32-oxoeburicol + reduced [NADPH--hemoprotein reductase] + O2 => 14-demethyleburicol + formate + oxidized [NADPH--hemoprotein reductase] + H2O + 2 H(+) [RHEA:75435]
  Cofactors: heme
  Location: Endoplasmic reticulum membrane; Single-pass membrane protein
  Function: Together with cyp51B and cyp51C, encodes the sterol 14alpha-demethylase that plays a critical role in the third module of ergosterol biosynthesis pathway, being ergosterol the major sterol component in fungal membranes that participates in a variety of functions (PubMed:20955812, PubMed:23442154). CYP51A encodes the sterol 14-alpha-demethylase induced on ergosterol depletion and is responsible for the intrinsic variation in azole sensitivity (PubMed:20955812, PubMed:23442154). The third module or late pathway involves the ergosterol synthesis itself through consecutive reactions that mainly occur in the endoplasmic reticulum (ER) membrane (By similarity). In filamentous fungi, during the initial step of this module, lanosterol (lanosta-8,24-dien-3beta-ol) can be metabolized to eburicol (By similarity). Sterol 14alpha-demethylase catalyzes the three-step oxidative removal of the 14alpha-methyl group (C-32) of both these sterols in the form of formate, and converts eburicol and lanosterol to 14-demethyleburicol (4,4,24-trimethylergosta-8,14,24(28)-trienol) and 4,4-dimethyl-5alpha-cholesta-8,14,24-trien-3beta-ol, respectively, which are further metabolized by other enzymes in the pathway to ergosterol (Probable). Can also use substrates not intrinsic to fungi, such as 24,25-dihydrolanosterol (DHL), producing 4,4'-dimethyl-8,14-cholestadien-3-beta-ol, but at lower rates than the endogenous substrates (By similarity).
  Evidence for the pathway: curator inference (PMID:23442154)
Member: Sterol 14-alpha demethylase CYP51A, gene CYP51B, UniProt I1RBR4, EC 1.14.14.154
  a 14alpha-methyl steroid + 3 reduced [NADPH--hemoprotein reductase] + 3 O2 => a Delta(14) steroid + formate + 3 oxidized [NADPH--hemoprotein reductase] + 4 H2O + 4 H(+) [RHEA:54028] PMID:23442154
  a 14alpha-methyl steroid + reduced [NADPH--hemoprotein reductase] + O2 => a 14alpha-hydroxymethyl steroid + oxidized [NADPH--hemoprotein reductase] + H2O + H(+) [RHEA:68060]
  a 14alpha-hydroxymethyl steroid + reduced [NADPH--hemoprotein reductase] + O2 => a 14alpha-formyl steroid + oxidized [NADPH--hemoprotein reductase] + 2 H2O + H(+) [RHEA:68064]
  a 14alpha-formyl steroid + reduced [NADPH--hemoprotein reductase] + O2 => a Delta(14) steroid + formate + oxidized [NADPH--hemoprotein reductase] + H2O + 2 H(+) [RHEA:68068]
  lanosterol + 3 reduced [NADPH--hemoprotein reductase] + 3 O2 => 4,4-dimethyl-5alpha-cholesta-8,14,24-trien-3beta-ol + formate + 3 oxidized [NADPH--hemoprotein reductase] + 4 H2O + 4 H(+) [RHEA:25286]
  lanosterol + reduced [NADPH--hemoprotein reductase] + O2 => 32-hydroxylanosterol + oxidized [NADPH--hemoprotein reductase] + H2O + H(+) [RHEA:75103]
  32-hydroxylanosterol + reduced [NADPH--hemoprotein reductase] + O2 => 32-oxolanosterol + oxidized [NADPH--hemoprotein reductase] + 2 H2O + H(+) [RHEA:75107]
  32-oxolanosterol + reduced [NADPH--hemoprotein reductase] + O2 => 4,4-dimethyl-5alpha-cholesta-8,14,24-trien-3beta-ol + formate + oxidized [NADPH--hemoprotein reductase] + H2O + 2 H(+) [RHEA:75111]
  eburicol + 3 reduced [NADPH--hemoprotein reductase] + 3 O2 => 14-demethyleburicol + formate + 3 oxidized [NADPH--hemoprotein reductase] + 4 H2O + 4 H(+) [RHEA:75439] PMID:23442154
  eburicol + reduced [NADPH--hemoprotein reductase] + O2 => 32-hydroxyeburicol + oxidized [NADPH--hemoprotein reductase] + H2O + H(+) [RHEA:75427]
  32-hydroxyeburicol + reduced [NADPH--hemoprotein reductase] + O2 => 32-oxoeburicol + oxidized [NADPH--hemoprotein reductase] + 2 H2O + H(+) [RHEA:75431]
  32-oxoeburicol + reduced [NADPH--hemoprotein reductase] + O2 => 14-demethyleburicol + formate + oxidized [NADPH--hemoprotein reductase] + H2O + 2 H(+) [RHEA:75435]
  Cofactors: heme
  Location: Endoplasmic reticulum membrane; Single-pass membrane protein
  Evidence for the pathway: curator inference (PMID:23442154)
Member: Sterol 14-alpha demethylase CYP51C, gene CYP51C, UniProt I1S2M5
  Cofactors: heme
  Location: Endoplasmic reticulum membrane; Single-pass membrane protein
  Function: Together with cyp51A and cyp51B, encodes the sterol 14alpha-demethylase that plays a critical role in the third module of ergosterol biosynthesis pathway, being ergosterol the major sterol component in fungal membranes that participates in a variety of functions (PubMed:20955812). Cyp51C does not seem to encode an active sterol 14-alpha-demethylase, but can impact indirectly on sterol 14alpha-demethylation, and is required for full virulence on host wheat ears, but not on Arabidopsis floral tissue or the fruits of apple and tomato (PubMed:20955812, PubMed:23442154). The third module or late pathway involves the ergosterol synthesis itself through consecutive reactions that mainly occur in the endoplasmic reticulum (ER) membrane (By similarity). In filamentous fungi, during the initial step of this module, lanosterol (lanosta-8,24-dien-3beta-ol) can be metabolized to eburicol (By similarity). Sterol 14alpha-demethylase catalyzes the three-step oxidative removal of the 14alpha-methyl group (C-32) of both these sterols in the form of formate, and converts eburicol and lanosterol to 14-demethyleburicol (4,4,24-trimethylergosta-8,14,24(28)-trienol) and 4,4-dimethyl-5alpha-cholesta-8,14,24-trien-3beta-ol, respectively, which are further metabolized by other enzymes in the pathway to ergosterol (By similarity).
  Evidence for the pathway: curator inference (PMID:23442154)
Member: Squalene epoxidase ERG1, gene ERG1, UniProt I1RQ76, EC 1.14.14.17
  squalene + reduced [NADPH--hemoprotein reductase] + O2 => (S)-2,3-epoxysqualene + oxidized [NADPH--hemoprotein reductase] + H2O + H(+) [RHEA:25282]
  Cofactors: FAD
  Location: Microsome membrane; Multi-pass membrane protein. Endoplasmic reticulum membrane; Multi-pass membrane protein. Lipid droplet
  Function: Squalene epoxidase; part of the third module of ergosterol biosynthesis pathway that includes the late steps of the pathway (By similarity). ERG1 catalyzes the epoxidation of squalene into 2,3-epoxysqualene (By similarity). The third module or late pathway involves the ergosterol synthesis itself through consecutive reactions that mainly occur in the endoplasmic reticulum (ER) membrane. Firstly, the squalene synthase ERG9 catalyzes the condensation of 2 farnesyl pyrophosphate moieties to form squalene, which is the precursor of all steroids. Squalene synthase is crucial for balancing the incorporation of farnesyl diphosphate (FPP) into sterol and nonsterol isoprene synthesis. Secondly, squalene is converted into lanosterol by the consecutive action of the squalene epoxidase ERG1 and the lanosterol synthase ERG7. Then, the delta(24)-sterol C-methyltransferase ERG6 methylates lanosterol at C-24 to produce eburicol. Eburicol is the substrate of the sterol 14-alpha demethylase encoded by CYP51A, CYP51B and CYP51C, to yield 4,4,24-trimethyl ergosta-8,14,24(28)-trienol. CYP51B encodes the enzyme primarily responsible for sterol 14-alpha-demethylation, and plays an essential role in ascospore formation. CYP51A encodes an additional sterol 14-alpha-demethylase, induced on ergosterol depletion and responsible for the intrinsic variation in azole sensitivity. The third CYP51 isoform, CYP51C, does not encode a sterol 14-alpha-demethylase, but is required for full virulence on host wheat ears. The C-14 reductase ERG24 then reduces the C14=C15 double bond which leads to 4,4-dimethylfecosterol. A sequence of further demethylations at C-4, involving the C-4 demethylation complex containing the C-4 methylsterol oxidases ERG25, the sterol-4-alpha-carboxylate 3-dehydrogenase ERG26 and the 3-keto-steroid reductase ERG27, leads to the production of fecosterol via 4-methylfecosterol. ERG28 has a role as a scaffold to help anchor ERG25, ERG26 and ERG27 to the endoplasmic reticulum. The C-8 sterol isomerase ERG2 then catalyzes the reaction which results in unsaturation at C-7 in the B ring of sterols and thus converts fecosterol to episterol. The sterol-C5-desaturases ERG3A and ERG3BB then catalyze the introduction of a C-5 double bond in the B ring to produce 5-dehydroepisterol. The C-22 sterol desaturases ERG5A and ERG5B further convert 5-dehydroepisterol into ergosta-5,7,22,24(28)-tetraen-3beta-ol by forming the C-22(23) double bond in the sterol side chain. Finally, ergosta-5,7,22,24(28)-tetraen-3beta-ol is substrate of the C-24(28) sterol reductase ERG4 to produce ergosterol (Probable).
  Evidence for the pathway: curator inference (PMID:23442154)
Member: C-8 sterol isomerase ERG2, gene ERG2, UniProt I1RT23, EC 5.-.-.-
  fecosterol => episterol [RHEA:33435]
  Location: Endoplasmic reticulum membrane; Single-pass membrane protein
  Evidence for the pathway: curator inference (PMID:23442154)
Member: Delta(14)-sterol reductase ERG24A, gene ERG24A, UniProt I1RR90, EC 1.3.1.70
  4,4-dimethyl-5alpha-cholesta-8,24-dien-3beta-ol + NADP(+) = 4,4-dimethyl-5alpha-cholesta-8,14,24-trien-3beta-ol + NADPH + H(+) [RHEA:18561] PMID:23442154
  Location: Endoplasmic reticulum membrane; Multi-pass membrane protein
  Evidence for the pathway: curator inference (PMID:23442154)
Member: Delta(14)-sterol reductase ERG24B, gene ERG24B, UniProt I1RF79, EC 1.3.1.70
  4,4-dimethyl-5alpha-cholesta-8,24-dien-3beta-ol + NADP(+) = 4,4-dimethyl-5alpha-cholesta-8,14,24-trien-3beta-ol + NADPH + H(+) [RHEA:18561] PMID:23442154
  Location: Endoplasmic reticulum membrane; Multi-pass membrane protein
  Evidence for the pathway: curator inference (PMID:23442154)
Member: C-4 methylsterol oxidase ERG25, gene ERG25, UniProt I1S1Q3, EC 1.14.18.-
  Cofactors: Fe cation
  Location: Endoplasmic reticulum membrane; Single-pass membrane protein
  Function: C-4 methylsterol oxidase; part of the third module of ergosterol biosynthesis pathway that includes the late steps of the pathway (By similarity). ERG25 is a catalytic component of the C-4 demethylation complex that catalyzes the conversion of 4,4-dimethylfecosterol into fecosterol via 4-methylfecosterol (By similarity). The third module or late pathway involves the ergosterol synthesis itself through consecutive reactions that mainly occur in the endoplasmic reticulum (ER) membrane. Firstly, the squalene synthase ERG9 catalyzes the condensation of 2 farnesyl pyrophosphate moieties to form squalene, which is the precursor of all steroids. Squalene synthase is crucial for balancing the incorporation of farnesyl diphosphate (FPP) into sterol and nonsterol isoprene synthesis. Secondly, squalene is converted into lanosterol by the consecutive action of the squalene epoxidase ERG1 and the lanosterol synthase ERG7. Then, the delta(24)-sterol C-methyltransferase ERG6 methylates lanosterol at C-24 to produce eburicol. Eburicol is the substrate of the sterol 14-alpha demethylase encoded by CYP51A, CYP51B and CYP51C, to yield 4,4,24-trimethyl ergosta-8,14,24(28)-trienol. CYP51B encodes the enzyme primarily responsible for sterol 14-alpha-demethylation, and plays an essential role in ascospore formation. CYP51A encodes an additional sterol 14-alpha-demethylase, induced on ergosterol depletion and responsible for the intrinsic variation in azole sensitivity. The third CYP51 isoform, CYP51C, does not encode a sterol 14-alpha-demethylase, but is required for full virulence on host wheat ears. The C-14 reductase ERG24 then reduces the C14=C15 double bond which leads to 4,4-dimethylfecosterol. A sequence of further demethylations at C-4, involving the C-4 demethylation complex containing the C-4 methylsterol oxidases ERG25, the sterol-4-alpha-carboxylate 3-dehydrogenase ERG26 and the 3-keto-steroid reductase ERG27, leads to the production of fecosterol via 4-methylfecosterol. ERG28 has a role as a scaffold to help anchor ERG25, ERG26 and ERG27 to the endoplasmic reticulum. The C-8 sterol isomerase ERG2 then catalyzes the reaction which results in unsaturation at C-7 in the B ring of sterols and thus converts fecosterol to episterol. The sterol-C5-desaturases ERG3A and ERG3BB then catalyze the introduction of a C-5 double bond in the B ring to produce 5-dehydroepisterol. The C-22 sterol desaturases ERG5A and ERG5B further convert 5-dehydroepisterol into ergosta-5,7,22,24(28)-tetraen-3beta-ol by forming the C-22(23) double bond in the sterol side chain. Finally, ergosta-5,7,22,24(28)-tetraen-3beta-ol is substrate of the C-24(28) sterol reductase ERG4 to produce ergosterol (Probable).
  Evidence for the pathway: curator inference (PMID:23442154)
Member: Sterol-4-alpha-carboxylate 3-dehydrogenase ERG26, decarboxylating, gene ERG26, UniProt I1S4E7, EC 1.1.1.-
  Location: Endoplasmic reticulum membrane; Peripheral membrane protein
  Function: Sterol-4-alpha-carboxylate 3-dehydrogenase; part of the third module of ergosterol biosynthesis pathway that includes the late steps of the pathway (By similarity). ERG26 is a catalytic component of the C-4 demethylation complex that catalyzes the conversion of 4,4-dimethylfecosterol into fecosterol via 4-methylfecosterol (By similarity). The third module or late pathway involves the ergosterol synthesis itself through consecutive reactions that mainly occur in the endoplasmic reticulum (ER) membrane. Firstly, the squalene synthase ERG9 catalyzes the condensation of 2 farnesyl pyrophosphate moieties to form squalene, which is the precursor of all steroids. Squalene synthase is crucial for balancing the incorporation of farnesyl diphosphate (FPP) into sterol and nonsterol isoprene synthesis. Secondly, squalene is converted into lanosterol by the consecutive action of the squalene epoxidase ERG1 and the lanosterol synthase ERG7. Then, the delta(24)-sterol C-methyltransferase ERG6 methylates lanosterol at C-24 to produce eburicol. Eburicol is the substrate of the sterol 14-alpha demethylase encoded by CYP51A, CYP51B and CYP51C, to yield 4,4,24-trimethyl ergosta-8,14,24(28)-trienol. CYP51B encodes the enzyme primarily responsible for sterol 14-alpha-demethylation, and plays an essential role in ascospore formation. CYP51A encodes an additional sterol 14-alpha-demethylase, induced on ergosterol depletion and responsible for the intrinsic variation in azole sensitivity. The third CYP51 isoform, CYP51C, does not encode a sterol 14-alpha-demethylase, but is required for full virulence on host wheat ears. The C-14 reductase ERG24 then reduces the C14=C15 double bond which leads to 4,4-dimethylfecosterol. A sequence of further demethylations at C-4, involving the C-4 demethylation complex containing the C-4 methylsterol oxidases ERG25, the sterol-4-alpha-carboxylate 3-dehydrogenase ERG26 and the 3-keto-steroid reductase ERG27, leads to the production of fecosterol via 4-methylfecosterol. ERG28 has a role as a scaffold to help anchor ERG25, ERG26 and ERG27 to the endoplasmic reticulum. The C-8 sterol isomerase ERG2 then catalyzes the reaction which results in unsaturation at C-7 in the B ring of sterols and thus converts fecosterol to episterol. The sterol-C5-desaturases ERG3A and ERG3BB then catalyze the introduction of a C-5 double bond in the B ring to produce 5-dehydroepisterol. The C-22 sterol desaturases ERG5A and ERG5B further convert 5-dehydroepisterol into ergosta-5,7,22,24(28)-tetraen-3beta-ol by forming the C-22(23) double bond in the sterol side chain. Finally, ergosta-5,7,22,24(28)-tetraen-3beta-ol is substrate of the C-24(28) sterol reductase ERG4 to produce ergosterol (Probable).
  Evidence for the pathway: curator inference (PMID:23442154)
Member: 3-keto-steroid reductase ERG27, gene ERG27, UniProt A0A1C3YLL7, EC 1.1.1.-
  Location: Endoplasmic reticulum membrane; Peripheral membrane protein. Lipid droplet
  Function: 3-keto-steroid reductase; part of the third module of ergosterol biosynthesis pathway that includes the late steps of the pathway (By similarity). ERG27 is a catalytic component of the C-4 demethylation complex that catalyzes the conversion of 4,4-dimethylfecosterol into fecosterol via 4-methylfecosterol (By similarity). The third module or late pathway involves the ergosterol synthesis itself through consecutive reactions that mainly occur in the endoplasmic reticulum (ER) membrane. Firstly, the squalene synthase ERG9 catalyzes the condensation of 2 farnesyl pyrophosphate moieties to form squalene, which is the precursor of all steroids. Squalene synthase is crucial for balancing the incorporation of farnesyl diphosphate (FPP) into sterol and nonsterol isoprene synthesis. Secondly, squalene is converted into lanosterol by the consecutive action of the squalene epoxidase ERG1 and the lanosterol synthase ERG7. Then, the delta(24)-sterol C-methyltransferase ERG6 methylates lanosterol at C-24 to produce eburicol. Eburicol is the substrate of the sterol 14-alpha demethylase encoded by CYP51A, CYP51B and CYP51C, to yield 4,4,24-trimethyl ergosta-8,14,24(28)-trienol. CYP51B encodes the enzyme primarily responsible for sterol 14-alpha-demethylation, and plays an essential role in ascospore formation. CYP51A encodes an additional sterol 14-alpha-demethylase, induced on ergosterol depletion and responsible for the intrinsic variation in azole sensitivity. The third CYP51 isoform, CYP51C, does not encode a sterol 14-alpha-demethylase, but is required for full virulence on host wheat ears. The C-14 reductase ERG24 then reduces the C14=C15 double bond which leads to 4,4-dimethylfecosterol. A sequence of further demethylations at C-4, involving the C-4 demethylation complex containing the C-4 methylsterol oxidases ERG25, the sterol-4-alpha-carboxylate 3-dehydrogenase ERG26 and the 3-keto-steroid reductase ERG27, leads to the production of fecosterol via 4-methylfecosterol. ERG28 has a role as a scaffold to help anchor ERG25, ERG26 and ERG27 to the endoplasmic reticulum. The C-8 sterol isomerase ERG2 then catalyzes the reaction which results in unsaturation at C-7 in the B ring of sterols and thus converts fecosterol to episterol. The sterol-C5-desaturases ERG3A and ERG3BB then catalyze the introduction of a C-5 double bond in the B ring to produce 5-dehydroepisterol. The C-22 sterol desaturases ERG5A and ERG5B further convert 5-dehydroepisterol into ergosta-5,7,22,24(28)-tetraen-3beta-ol by forming the C-22(23) double bond in the sterol side chain. Finally, ergosta-5,7,22,24(28)-tetraen-3beta-ol is substrate of the C-24(28) sterol reductase ERG4 to produce ergosterol (Probable).
  Evidence for the pathway: curator inference (PMID:23442154)
Member: Ergosterol biosynthetic protein 28, gene ERG28, UniProt I1RNT1
  Location: Endoplasmic reticulum membrane; Multi-pass membrane protein
  Function: Sterol 24-C-methyltransferase; part of the third module of ergosterol biosynthesis pathway that includes the late steps of the pathway (By similarity). ERG28 has a role as a scaffold to help anchor the catalytic components of the C-4 demethylation complex ERG25, ERG26 and ERG27 to the endoplasmic reticulum (By similarity). The third module or late pathway involves the ergosterol synthesis itself through consecutive reactions that mainly occur in the endoplasmic reticulum (ER) membrane. Firstly, the squalene synthase ERG9 catalyzes the condensation of 2 farnesyl pyrophosphate moieties to form squalene, which is the precursor of all steroids. Squalene synthase is crucial for balancing the incorporation of farnesyl diphosphate (FPP) into sterol and nonsterol isoprene synthesis. Secondly, squalene is converted into lanosterol by the consecutive action of the squalene epoxidase ERG1 and the lanosterol synthase ERG7. Then, the delta(24)-sterol C-methyltransferase ERG6 methylates lanosterol at C-24 to produce eburicol. Eburicol is the substrate of the sterol 14-alpha demethylase encoded by CYP51A, CYP51B and CYP51C, to yield 4,4,24-trimethyl ergosta-8,14,24(28)-trienol. CYP51B encodes the enzyme primarily responsible for sterol 14-alpha-demethylation, and plays an essential role in ascospore formation. CYP51A encodes an additional sterol 14-alpha-demethylase, induced on ergosterol depletion and responsible for the intrinsic variation in azole sensitivity. The third CYP51 isoform, CYP51C, does not encode a sterol 14-alpha-demethylase, but is required for full virulence on host wheat ears. The C-14 reductase ERG24 then reduces the C14=C15 double bond which leads to 4,4-dimethylfecosterol. A sequence of further demethylations at C-4, involving the C-4 demethylation complex containing the C-4 methylsterol oxidases ERG25, the sterol-4-alpha-carboxylate 3-dehydrogenase ERG26 and the 3-keto-steroid reductase ERG27, leads to the production of fecosterol via 4-methylfecosterol. ERG28 has a role as a scaffold to help anchor ERG25, ERG26 and ERG27 to the endoplasmic reticulum. The C-8 sterol isomerase ERG2 then catalyzes the reaction which results in unsaturation at C-7 in the B ring of sterols and thus converts fecosterol to episterol. The sterol-C5-desaturases ERG3A and ERG3BB then catalyze the introduction of a C-5 double bond in the B ring to produce 5-dehydroepisterol. The C-22 sterol desaturases ERG5A and ERG5B further convert 5-dehydroepisterol into ergosta-5,7,22,24(28)-tetraen-3beta-ol by forming the C-22(23) double bond in the sterol side chain. Finally, ergosta-5,7,22,24(28)-tetraen-3beta-ol is substrate of the C-24(28) sterol reductase ERG4 to produce ergosterol (Probable).
  Evidence for the pathway: by similarity
